ModelSEED biochemistry: EC 1.4.7

6 reactions.

L-Glutamate:ferredoxin oxidoreductase (transaminating) (rxn05760): 2 L-Glutamate + Oxidizedferredoxin <=> 2-Oxoglutarate + L-Glutamine + 2 H+ + Reducedferredoxin. EC 1.4.7.1
L-glutamate:ferredoxin oxidoreductase (transaminating) (rxn12822): 2 L-Glutamate + 2 Oxidizedferredoxin <=> 2-Oxoglutarate + L-Glutamine + 2 H+ + 2 Reducedferredoxin. EC 1.4.7.1; KEGG R00021; also called glutamate synthase(GLU2) / ferredoxin-dependent glutamate synthase (Fd-GOGAT 2); not balanced as written (CI:-2)
ferredoxin-dependent glutamate synthase (rxn19828): 2 L-Glutamate + 2 Oxidized-ferredoxins <=> 2-Oxoglutarate + L-Glutamine + 2 H+ + 2 Reduced-ferredoxins. EC 1.4.7.1; MetaCyc GLUTAMATE-SYNTHASE-FERREDOXIN-RXN; also called L-glutamate:ferredoxin oxidoreductase (transaminating); ferredoxin-glutamate synthase; glutamate synthase (ferredoxin); glutamate synthase (ferredoxin-dependent)
ferredoxin-dependent glutamate synthase (rxn19829): 2 L-Glutamate + 2 Oxidized-ferredoxins <=> 2-Oxoglutarate + L-Glutamine + 2 H+ + 2 Reduced-ferredoxins. EC 1.4.7.1; MetaCyc GLUTAMATE-SYNTHASE-FERREDOXIN-RXN; also called L-glutamate:ferredoxin oxidoreductase (transaminating); ferredoxin-glutamate synthase; glutamate synthase (ferredoxin); glutamate synthase (ferredoxin-dependent); obsolete duplicate of rxn19828
glutamate synthase, chloroplast (GLU2) / ferredoxin-dependent glutamate synthase (Fd-GOGAT 2) (rxn31206): 2-Oxoglutarate + L-Glutamine + 2 H+ + 2 Reducedferredoxin <=> 2 L-Glutamate + 2 Oxidizedferredoxin. EC 1.4.7.1; KEGG R00021; also called L-glutamate:ferredoxin oxidoreductase (transaminating); glutamate synthase(GLU2) / ferredoxin-dependent glutamate synthase (Fd-GOGAT 2); not balanced as written (CI:2); obsolete duplicate of rxn12822
Glutamate Synthase (Ferredoxin) (rxn33968): 2 L-Glutamate + 2 Oxidizedferredoxin <=> 2-Oxoglutarate + 2 H+ + Glutamine + 2 Reducedferredoxin. EC 1.4.7.1; not balanced as written (CI:-2)